GPX8
Organism: Homo sapiens

Complexes listed under this subunit:
GPX8 x3 [PDB; PDB:3cyn, PDB:3kij]